Relations of Homo sapiens SCHLAP1 in Comparative Toxicogenomics Database, through Pathway Commons

SCHLAP1 is affected by Aflatoxin B2 alpha [PMID 30157460]; bisphenol A [PMID 31715268].